EP400: innate immunity interactions
Curated in InnateDB. Organism: Homo sapiens.

- ALAS1 interacts with EP400 (physical association). two hybrid, PMID 21516116; two hybrid, PMID 25416956
- EP400 physically interacts with DMAP1 (physical interaction). tandem affinity purification, epithelial cell, cervical cancer cell line, PMID 14966270
- KAT5 physically interacts with EP400 (physical interaction). tandem affinity purification, epithelial cell, cervical cancer cell line, PMID 14966270